Engineering a promiscuous prenyltransferase for selective biosynthesis of an undescribed bioactive cannabinoid analog
Engineering a promiscuous prenyltransferase for selective biosynthesis of an undescribed bioactive cannabinoid analog. Qin Yan, et al. Commun Biol. 2025;8(NA). PMC11794439, F1

The biosynthetic pathway of cannabinoids
